# HDAC1 (histone deacetylase 1)

Organism: Gallus gallus
Source: PhosphoSitePlus regulatory sites

Modified sites with a known effect (3):
- S406 phosphorylation: EDPEKRIsIRNSDKR | function: protein stabilization; molecular association, regulation | process: transcription, induced | protein binding: MBD3 (disrupted); HDAC2 (induced); MTA1 (disrupted) | note: no effect on homodimerization | PMID 33596269
- S410 phosphorylation: KRISIRNsDKRISCD | function: protein stabilization; molecular association, regulation | process: transcription, induced | protein binding: MBD3 (disrupted); HDAC2 (induced); MTA1 (disrupted) | note: no effect on homodimerization | PMID 33596269
- S415 phosphorylation: RNSDKRIsCDEEFSD | function: protein stabilization; molecular association, regulation | process: transcription, induced | protein binding: MBD3 (disrupted); HDAC2 (induced); MTA1 (disrupted) | note: no effect on homodimerization | PMID 33596269

Protein type: DEACETYLASE; Deacetylase; EC 3.5.1.98; Hydrolase; Nuclear receptor co-regulator
UniProt: P56517
